Complex: Nuclear cap-binding complex
Organism: Arabidopsis thaliana
Complex Portal accession: CPX-1334
Also called: CBP20-CBP80 complex; CBC; Cap complex
Assembly: Heterodimer

Binds co-transcriptionally to the 5-prime, m7GpppG-cap (m7G-cap) structures of all RNA polymerase II transcripts (mRNAs and pre-miRNAs). Required for processes such as pre-mRNA splicing, export and degradation of nuclear mRNAs, primary miRNA processing and miRNA-mediated RNA interference. In the cytosol, importin-beta probably interacts with CBC-bound importin-alpha and promotes the dissociation of the RNA from CBC. Importin-complex-bound CBC gets reimported into the nucleus for reuse. Modulates ABA signaling by altering transcript of early ABA signaling elements and function as negative regulators in guard cell ABA signaling. Mutations in either subunit result in slow growth, serrated leaf margins, ABA hypersensitivity and greater resistance to draught. Mutation of ABH1 results in early flowering by affecting the removal of the first intron of FLC (Q9S7Q7) which is a key flowering suppressor.

Properties: CBP20 directly binds the capped RNAs and ABH1 is required to stabilize the movement of the N-terminal loop of CBP20 and lock the CBC into a high affinity cap-binding state with the cap structure. In contrast to homologous animal complexes, in the plant complexes two NLS domains are found at the c-terminal end of CBP20, which enables CBP20 to play a crucial role in the nuclear import of cap-binding complex.

Gene Ontology: RNA 7-methylguanosine cap binding (GO:0000340); mRNA binding (GO:0003729); nuclear cap binding complex (GO:0005846); primary miRNA processing (GO:0031053); RNA cap binding (GO:0000339); alternative mRNA splicing, via spliceosome (GO:0000380); nucleus (GO:0005634); abscisic acid-activated signaling pathway involved in stomatal movement (GO:1901527); mRNA transcription from RNA polymerase II promoter (GO:0042789); nuclear-transcribed mRNA catabolic process (GO:0000956); mRNA export from nucleus (GO:0006406); gene silencing by miRNA (GO:0035195); mRNA splicing, via spliceosome (GO:0000398)

Components:
- ABH1 (Nuclear cap-binding protein subunit 1, UniProt Q9SIU2), 1 copy
- CBP20 (Nuclear cap-binding protein subunit 2, UniProt Q9XFD1), 1 copy

Evidence: physical interaction evidence used in manual assertion (ECO:0000353); intact:EBI-2359408
References: PMID 24354960, PMID 19453450, PMID 17488241